Relations of Homo sapiens ETFB in Comparative Toxicogenomics Database, through Pathway Commons
This database curates links between chemicals and genes. Its gene-to-gene pairs are inferred by rule, often only because both genes are linked to the same chemical, so the cited papers may not show a direct effect.

ETFB has its expression controlled by ESR1 [PMID 15223131].
ETFB has its state changed by AQP7 [PMID 11972053, 32406909]; AQP9 [PMID 11972053, 19341753, 32406909]; AS3MT [PMID 28537708, 32406909]; CTSL [PMID 23968587, 32406909]; GSTO1 [PMID 16930657, 32406909]; PNP [PMID 12928150, 19248796, 32406909]; SLCO1B1 [PMID 16479312, 32406909].
ETFB is affected by 17beta-estradiol [PMID 15223131]; 2,2',4,4'-Tetrabromodiphenyl ether [PMID 31675489]; 2,3,7,8-tetrachlorodibenzodioxine [PMID 11489354, 20106945, 21632981, 26238291]; 2,4,6-tribromophenol [PMID 31675489]; 2,4-dibromophenyl 2,4,6-tribromophenyl ether [PMID 31675489]; 3,3',5,5'-tetrabromobisphenol A [PMID 31675489]; 4,4'-sulfonyldiphenol [PMID 34186270]; Arsenic [PMID 25304211, 32525701]; Arsenic Trioxide [PMID 25419056]; Bisphenol B [PMID 34186270]; CGP 52608 [PMID 28238834]; Copper [PMID 20971185]; Lactic Acid [PMID 30851411]; Mercury [PMID 16823088]; aflatoxin B1 [PMID 20106945]; aristolochic acid A [PMID 33212167]; arsenite(3-) [PMID 32406909]; atrazine [PMID 22378314]; azoxystrobin [PMID 33512557]; benzo[a]pyrene [PMID 18495319, 22316170, 27901495, 30453624, 32234424]; benzo[a]pyrene diol epoxide I [PMID 19150397]; bisphenol A [PMID 15223131, 20189630, 21786754, 24909818, 30816183, 30903817 and 5 more]; bisphenol F [PMID 34186270]; cadmium atom [PMID 35301059]; cadmium dichloride [PMID 26472689].
ETFB is affected by carbamazepine [PMID 25979313]; cisplatin [PMID 27594783]; cobalt dichloride [PMID 19376846, 24386269]; copper(II) sulfate [PMID 19549813]; cyclosporin A [PMID 20106945, 23830897]; decabromodiphenyl ether [PMID 31675489]; disodium selenite [PMID 18175754]; doxorubicin [PMID 29803840]; ivermectin [PMID 32959892]; lipopolysaccharide [PMID 31059760]; paracetamol [PMID 22230336, 25704631, 29067470, 31059760]; perfluorooctanoic acid [PMID 37738295]; pinosylvin [PMID 23333577]; quercetin [PMID 21632981]; sarin [PMID 19522546]; sulindac sulfide [PMID 16184548]; sunitinib [PMID 31533062]; temozolomide [PMID 31758290]; tert-butyl hydroperoxide [PMID 15336504, 29432895]; urethane [PMID 28818685]; valproic acid [PMID 25979313].
ETFB is in a complex with G3BP1; RORA.